CaM-KII group
Oryctolagus cuniculus, Phospho.ELM

Substrates and sites (2):
- P30957: S2809 MALYNRTRRISQTSQVSVDAA; PMID 1645727
- RYR1 (ryanodine receptor 1): S2843 RTEKKKTRKISQTAQTYDPRE; PMID 8380342
